Organism: Escherichia coli K-12
Cofactors: Fe2+
EC: 1.13.11.16
Copies in the complex: 4

Reactions catalysed:
2-Hydroxy-3-(4-hydroxyphenyl)propenoic acid + Oxygen => Hydrogen Ion + 2-Hydroxy-6-ketononatrienedioate
3-(2,3-dihydroxyphenyl)propanoate + Oxygen => 2-Hydroxy-6-ketononadienedicarboxylate + Hydrogen Ion

Function:
Involved in iron ion binding. Catalyzes the non-heme iron(II)-dependent oxidative cleavage of 2,3-dihydroxyphenylpropionic acid and 2,3- dihydroxicinnamic acid into 2-hydroxy-6-ketononadienedioate and 2- hydroxy-6-ketononatrienedioate, respectively.

Enzyme or complex: 2,3-dihydroxyphenylpropionate 1,2-dioxygenase (2,3-dihydroxyphenylpropionate/2,3-dihydroxicinnamic acid 1,2-dioxygenase, mhpB, UniProt P0ABR9)